GPAM (Homo sapiens): relations recorded in PathBank
Pathway Commons derived these pairs by rule from the database's reactions. Any PMIDs belong to those reactions, and may not test the pair.

GPAM catalyses a step that follows the step catalysed by ACSL1; CPT1A; CPT2; MECR.
GPAM catalyses a step that precedes the step catalysed by ACAA2 [PMID 18371312]; ACAT1 [PMID 5725512, 17371050]; ACAT2 [PMID 15733928]; ACSL1 [PMID 10548543, 17379924, 17681178, 18238778, 18718904, 19336658]; ALDH2; ALDH6A1 [PMID 1527093, 10947204]; BCKDHA [PMID 2365818, 3718468, 9621512]; BCKDHB [PMID 2365818, 3718468, 9621512]; CPT1A [PMID 9691089]; CPT2 [PMID 1528846]; CRAT; DBT [PMID 2365818, 3718468, 9621512]; DHTKD1 [PMID 23141293]; DLD [PMID 2365818, 3718468, 9621512]; DLST; HADHA; HADHB [PMID 7639525].